A scenario is the conversion of a defined substrate into a defined product. Each reaction list is pooled over the scenarios named above it and their alternative paths, so a single conversion may use only some of its reactions.

Scenarios: Propanoate to PropanoylCoA; PropanoylCoA to Succinate
  Methylisocitrate <=> Pyruvate + Succinate (EC 4.1.3.30)
  CoA + Propionyladenylate => AMP + H+ + Propionyl-CoA (EC 6.2.1.1, 6.2.1.17)
  CoA + H+ + 2-Methylcitrate <=> H2O + Oxaloacetate + Propionyl-CoA (EC 2.3.3.5, 4.1.3.31)
  PPi + Propionyladenylate => ATP + H+ + Propionate (EC 6.2.1.1, 6.2.1.17)
  2-Methylcitrate <=> H2O + cis-2-Methylaconitate (EC 4.2.1.79)
  Methylisocitrate <=> H2O + cis-2-Methylaconitate (EC 4.2.1.99)

The SEED subsystem above is Methylcitrate cycle.